Pathway figure: Regulatory PathRNet Only nodes that are close to P38 MAPK Signaling pathway or "S-7" are kept (distance<3)
Paper: Robust inference of the context specific structure and temporal dynamics of gene regulatory network. Jia Meng, et al. BMC Genomics. 2010;11(Suppl 3):S11-S11. PMC2999341, F12
Possible Homo sapiens genes, matched automatically to the figure's text: C2, C7, C3

Caption: Regulatory PathRNet Only nodes that are close to P38 MAPK Signaling pathway or "S-7" are kept (distance<3). The color of the nodes indicates cluster attribute.
